Proposed regulatory mechanism of MAL62 overexpression in yeast
MAL62 overexpression enhances uridine diphosphoglucose-dependent trehalose synthesis and glycerol metabolism for cryoprotection of baker’s yeast in lean dough. Xi Sun, et al. Microb Cell Fact. 2020;19:196. PMC7574194, F6

Proposed regulatory mechanism of MAL62 overexpression in yeast. MAL62 overexpression induces the UDPG-dependent trehalose synthesis pathway and the HOG-MAPK-dependent glycerol synthesis pathway
